One subsystem of iCstrKCNa01FB23 (BioModels MODEL2304270005), a genome-scale metabolic model of Corynebacterium striatum: 7 reactions and 6 genes.

- Alpha-D-Galactose 1-phosphate + H+ + UTP <-> Diphosphate + UDPgalactose in the cytosol. Galactose 1 phosphate uridylyltransferase (EC 2.7.7.64), encoded by WP_086891924 or WP_086892384.
- UDPglucose <-> UDPgalactose in the cytosol. UDPglucose 4-epimerase (EC 5.1.3.2), encoded by WP_086891230.
- Alpha-D-Galactose 1-phosphate + UDPglucose <-> D-Glucose 1-phosphate + UDPgalactose in the cytosol. UDPglucose--hexose-1-phosphate uridylyltransferase (EC 2.7.7.12), encoded by WP_086891924.
- D-Glucose 1-phosphate + H+ + UTP -> Diphosphate + UDPglucose in the cytosol. UTP-glucose-1-phosphate uridylyltransferase (irreversible) (EC 2.7.7.9), encoded by WP_086891747.
- H2O + Raffinose -> D-Fructose + Melibiose in the cytosol. Raffinose hydrolyzing enzyme (EC 3.2.1.26), encoded by WP_086892076.
- H2O + Melibiose -> D-Galactose + D-Glucose in the cytosol. A-galactosidase (melibiose) (EC 3.2.1.22), encoded by WP_086891814.
- H2O + Sucrose -> D-Fructose + D-Glucose in the cytosol. Sucrose hydrolyzing enzyme (EC 3.2.1.48), encoded by WP_086892076.

Subsystem: Galactose metabolism